Ortholog: type IV pilus assembly protein PilO
KEGG ortholog K02664
Symbol: pilO

[Functional classification]
* KEGG Orthology (KO) > Brite Hierarchies > Protein families: signaling and cellular processes > Secretion system
* KEGG Orthology (KO) > Brite Hierarchies > Protein families: signaling and cellular processes > Bacterial motility proteins
* Secretion system > Type II secretion system > Pilin secretion/fimbrial assembly protein
* Bacterial motility proteins > Pilus system > Pilus assembly proteins

[Genes in model organisms]
* Pseudomonas aeruginosa PAO1: pilO
* Synechocystis sp. PCC 6803: slr1276

[Cross-references]
* COG: COG3167

[References]
* Yoshihara S et al. Mutational analysis of genes involved in pilus structure, motility and transformation competency in the unicellular motile cyanobacterium Synechocystis sp. PCC 6803. Plant Cell Physiol 42:63-73 (2001) doi:10.1093/pcp/pce007
